Text mining of the figure suggests these Homo sapiens genes: MFAP1, NT5E, TCF23, WDTC1

Caption: Proposed pathomechanism of PXE. ABCC6 transporter mediates the efflux of ATP, which is metabolized by some ecto-nucleotidases (such as ENPP1) in AMP, which in turn is converted in adenosine and Pi by CD73. In the extracellular milieu, nucleotides regulate the activity of TNAP through the purinergic pathway and prevent the ectopic mineralization []. ABCC6, ATP-binding cassette, sub-family C, member 6; ENPP1, ecto-nucleotide pyrophosphatase/phosphodiesterase type I; CD73, cluster of differentiation 73; TNAP, tissue non-specific alkaline phosphatase; Pi, inorganic phosphate; PPi, inorganic pyrophosphate [].
Paper: Structural and Functional Characterization of the ABCC6 Transporter in Hepatic Cells: Role on PXE, Cancer Therapy and Drug Resistance. Faustino Bisaccia, et al. Int J Mol Sci. 2021 Mar;22(6):2858. PMC8000515, F4
Pathway figure: Proposed pathomechanism of PXE
